FBXO27: innate immunity interactions
Curated in InnateDB. Organism: Homo sapiens.

- Complex of 4 interactors (physical association). anti tag coimmunoprecipitation, fibroblast, kidney, PMID 18203720
- FBXO27 interacts with ELAVL1 (physical association; FBXO27 rna). anti bait coimmunoprecipitation, epithelial cell, cervical cancer cell line, PMID 19322201